PGLS (Homo sapiens): relations recorded in Comparative Toxicogenomics Database
This database curates links between chemicals and genes. Its gene-to-gene pairs are inferred by rule, often only because both genes are linked to the same chemical, so the cited papers may not show a direct effect.

PGLS has its expression controlled by FGF2 [PMID 37664457].
PGLS has its state changed by OGA.
PGLS is affected by 4,4'-sulfonyldiphenol [PMID 31121516, 34186270]; T-2 toxin [PMID 34581912]; aflatoxin B1 [PMID 30157460]; bisphenol A [PMID 25047013, 33221593, 34186270, 37567409]; bisphenol F [PMID 31121516, 34186270]; butan-1-ol [PMID 29432896]; cadmium atom [PMID 24376830]; cadmium dichloride [PMID 24527689]; cisplatin [PMID 27594783]; crocidolite asbestos [PMID 29279043, 29523930]; cyclosporin A [PMID 20106945, 22147139]; doxorubicin [PMID 29803840]; enzyme inhibitor [PMID 23301498]; ethanol [PMID 20621659, 29432896]; hydrogen peroxide [PMID 20044591]; hydroquinone [PMID 17181942]; ivermectin [PMID 32959892]; methylarsonous acid [PMID 23487506]; methylmercury chloride [PMID 28001369]; piroxicam [PMID 21858171]; temozolomide [PMID 31758290]; tert-butyl hydroperoxide [PMID 15336504]; thimerosal [PMID 27188386]; tunicamycin [PMID 29453283]; valproic acid [PMID 28001369, 29154799].